General secretion pathway protein F (putative protein secretion protein for export F, gspF, UniProt P41441)

Organism: Escherichia coli K-12

Function
Involved in a type II secretion system (T2SS, formerly general secretion pathway, GSP) for the export of proteins.

Reactions it takes part in
Putative type II secretion system protein F => General secretion pathway protein F